Rethinking Sesquiterpenoids: A Widespread Hormone in Animals
Rethinking Sesquiterpenoids: A Widespread Hormone in Animals. Wai Lok So, et al. Int J Mol Sci. 2022 Jun;23(11):5998. PMC9181382, F4

A summary of the sesquiterpenoid biosynthetic pathway and the putative functioning final products in different researched animals up to date. The enzymes in the mevalonate pathway, the isoprenylation pathway, and the downstream JH-specific pathway are highlighted in orange, green, and blue, respectively.

Automatic matches of the figure's words to Homo sapiens gene names (unchecked): HMGCR, MVK, PMVK
